YNCQ0010W (SGD:S000007324)
Organism: Saccharomyces cerevisiae S288C
Type: Gene Ontology causal activity model

Annotated activities:
- YNCQ0010W acts in mitochondrial translation [PMID 16777356]
- YNCQ0010W acts in regulation of translation in response to stress [PMID 27609601]
- YNCQ0010W acts in translational elongation [PMID 9872396]
- YNCQ0010W has ribosome binding [PMID 27609601]
- YNCQ0010W has translation repressor activity [PMID 27609601]
- YNCQ0010W has triplet codon-amino acid adaptor activity [PMID 9023104]
Other statements:
- YNCQ0010W (located in mitochondrion) [PMID 9872396]